A compound

[Properties]
* Formula: C3H5N5O2
* Exact mass: 143.0443
* Mol weight: 143.1041

The compound described above: 5-Tetrazolyl-glycine
KEGG compound C13738
Also called: Tet-glycine

[Cross-references]
* CAS: 138199-51-6
* PubChem: 586327
* ChEBI: 35003
* NIKKAJI: J522.506J
